# hypothetical protein (PA3754); also called yeaB

Organism: Pseudomonas aeruginosa PAO1
Location: Cytoplasmic
Specific function: hydrolase activity

## Gene Ontology
Function: hydrolase activity